Automatic matches of the figure's words to Homo sapiens gene names (unchecked): ERG, PTEN, NF1, POTEF, CDKN1B, SF3B1, ETV6, SYNE1, APC, ARHGAP32, GSK3B, SETD2, KEAP1, TERT, NKX3-1, NBPF10, CHD1, FOXO1, RANBP2, CTNNB1, STK11, ANK3, FBN2, BRCA2, SMARCA4, RB1, BRAF, MAP2K1, HRAS, TP53, MTOR

Caption: Observed tumor patterns. (A) Draft tumor evolution paths of putative driver aberrations based on recurrent patterns. Thicker arrows in the prostate path correspond to precedence relations that were confirmed in an independent cohort of 203 WES prostate samples. (B) Draft tumor evolution paths based on cancer pathways. Each node represents a set of genes (aka a pathway). For a pair of pathways P1 and P2, CLONET computes the number of dependencies from each gene in P1 to each gene in P2, d12, and the inverse, d21. If there is no dependency between P1 and P2, then it is expected that d12 and d21 are statistically comparable (that is, d12 is generated from a symmetric binomial distribution with d12 + d21 trials). If d12 > d21 and the P-values of the binomial test with Benjamini-Hochberg FDR correction is <0.01, then the arc is reported.
Paper: Unraveling the clonal hierarchy of somatic genomic aberrations. Davide Prandi, et al. Genome Biol. 2014;15:439. PMC4167267, F7
Pathway figure: Observed tumor patterns
